# BARD1
Organism: Homo sapiens
Identifier: Q99728
Protein name: BRCA1-associated RING domain protein 1

Regulation collected from pathway and interaction resources:
- H2AC20 (Histone H2A type 2-C) acts on BARD1 [ACSN, HINT; PMID 19342239, 11927591, 19916563, 29180510, 37633270]
- CDK2 (Cyclin-dependent kinase 2) activates BARD1 [HPRD, PhosphoSite, Wang, iPTMnet, phosphoELM; PMID 15665273, 15855157, 31270457]
- E2F4 (Transcription factor E2F4) activates BARD1 [ACSN, SPIKE; PMID 11799067, 18319725]
- TP53 (Cellular tumor antigen p53) activates BARD1 [HPRD, InnateDB, Wang; PMID 15782130, 14636569]
- ATM (Serine-protein kinase ATM) activates BARD1 [SPIKE, Wang; PMID 16651405]
- BIRC6+RPS27A complex activates BARD1 [SIGNOR; PMID 34199813]
- BIRC6+UBA52 complex activates BARD1 [SIGNOR; PMID 34199813]
- BIRC6+UBB complex activates BARD1 [SIGNOR; PMID 34199813]
- BIRC6+UBC complex activates BARD1 [SIGNOR; PMID 34199813]
- CCNE1+CDK2 complex acts on BARD1 [SPIKE; PMID 15665273]
- CDK1 (Cyclin-dependent kinase 1) acts on BARD1 [HPRD, PhosphoPoint, PhosphoSite, SPIKE, iPTMnet, phosphoELM; PMID 16713569]
- H2AX+MDC1 complex activates BARD1 [SPIKE; PMID 12611903]
- RPS27A+UBE2A complex activates BARD1 [SIGNOR; PMID 34199813]
- RPS27A+UBE2B complex activates BARD1 [SIGNOR; PMID 34199813]
- RPS27A+UBE2C complex activates BARD1 [SIGNOR; PMID 34199813]
- RPS27A+UBE2D1 complex activates BARD1 [SIGNOR; PMID 34199813]
- RPS27A+UBE2D2 complex activates BARD1 [SIGNOR; PMID 34199813]
- RPS27A+UBE2D3 complex activates BARD1 [SIGNOR; PMID 34199813]
- RPS27A+UBE2D4 complex activates BARD1 [SIGNOR; PMID 34199813]
- RPS27A+UBE2E1 complex activates BARD1 [SIGNOR; PMID 34199813]
- RPS27A+UBE2E2 complex activates BARD1 [SIGNOR; PMID 34199813]
- RPS27A+UBE2E3 complex activates BARD1 [SIGNOR; PMID 34199813]
- RPS27A+UBE2G1 complex activates BARD1 [SIGNOR; PMID 34199813]
- RPS27A+UBE2G2 complex activates BARD1 [SIGNOR; PMID 34199813]
- RPS27A+UBE2H complex activates BARD1 [SIGNOR; PMID 34199813]
- RPS27A+UBE2I complex activates BARD1 [SIGNOR; PMID 34199813]
- RPS27A+UBE2J1 complex activates BARD1 [SIGNOR; PMID 34199813]
- RPS27A+UBE2J2 complex activates BARD1 [SIGNOR; PMID 34199813]
- RPS27A+UBE2K complex activates BARD1 [SIGNOR; PMID 34199813]
- RPS27A+UBE2L3 complex activates BARD1 [SIGNOR; PMID 34199813]
- RPS27A+UBE2L5 complex activates BARD1 [SIGNOR; PMID 34199813]
- RPS27A+UBE2L6 complex activates BARD1 [SIGNOR; PMID 34199813]
- RPS27A+UBE2M complex activates BARD1 [SIGNOR; PMID 34199813]
- RPS27A+UBE2N complex activates BARD1 [SIGNOR; PMID 34199813]
- RPS27A+UBE2NL complex activates BARD1 [SIGNOR; PMID 34199813]
- RPS27A+UBE2Q1 complex activates BARD1 [SIGNOR; PMID 34199813]
- RPS27A+UBE2Q2 complex activates BARD1 [SIGNOR; PMID 34199813]
- RPS27A+UBE2R2 complex activates BARD1 [SIGNOR; PMID 34199813]
- RPS27A+UBE2S complex activates BARD1 [SIGNOR; PMID 34199813]
- RPS27A+UBE2T complex activates BARD1 [SIGNOR; PMID 34199813]
- RPS27A+UBE2U complex activates BARD1 [SIGNOR; PMID 34199813]
- RPS27A+UBE2V1 complex activates BARD1 [SIGNOR; PMID 34199813]
- RPS27A+UBE2V2 complex activates BARD1 [SIGNOR; PMID 34199813]
- RPS27A+UBE2W complex activates BARD1 [SIGNOR; PMID 34199813]
- RPS27A+UBE2Z complex activates BARD1 [SIGNOR; PMID 34199813]
- UBA52+UBE2A complex activates BARD1 [SIGNOR; PMID 34199813]
- UBA52+UBE2B complex activates BARD1 [SIGNOR; PMID 34199813]
- UBA52+UBE2C complex activates BARD1 [SIGNOR; PMID 34199813]
- UBA52+UBE2D1 complex activates BARD1 [SIGNOR; PMID 34199813]
- UBA52+UBE2D2 complex activates BARD1 [SIGNOR; PMID 34199813]
- UBA52+UBE2D3 complex activates BARD1 [SIGNOR; PMID 34199813]
- UBA52+UBE2D4 complex activates BARD1 [SIGNOR; PMID 34199813]
- UBA52+UBE2E1 complex activates BARD1 [SIGNOR; PMID 34199813]
- UBA52+UBE2E2 complex activates BARD1 [SIGNOR; PMID 34199813]
- UBA52+UBE2E3 complex activates BARD1 [SIGNOR; PMID 34199813]
- UBA52+UBE2G1 complex activates BARD1 [SIGNOR; PMID 34199813]
- UBA52+UBE2G2 complex activates BARD1 [SIGNOR; PMID 34199813]
- UBA52+UBE2H complex activates BARD1 [SIGNOR; PMID 34199813]
- UBA52+UBE2I complex activates BARD1 [SIGNOR; PMID 34199813]
- UBA52+UBE2J1 complex activates BARD1 [SIGNOR; PMID 34199813]
- UBA52+UBE2J2 complex activates BARD1 [SIGNOR; PMID 34199813]
- UBA52+UBE2K complex activates BARD1 [SIGNOR; PMID 34199813]
- UBA52+UBE2L3 complex activates BARD1 [SIGNOR; PMID 34199813]
- UBA52+UBE2L5 complex activates BARD1 [SIGNOR; PMID 34199813]
- UBA52+UBE2L6 complex activates BARD1 [SIGNOR; PMID 34199813]
- UBA52+UBE2M complex activates BARD1 [SIGNOR; PMID 34199813]
- UBA52+UBE2N complex activates BARD1 [SIGNOR; PMID 34199813]
- UBA52+UBE2NL complex activates BARD1 [SIGNOR; PMID 34199813]
- UBA52+UBE2Q1 complex activates BARD1 [SIGNOR; PMID 34199813]
- UBA52+UBE2Q2 complex activates BARD1 [SIGNOR; PMID 34199813]
- UBA52+UBE2R2 complex activates BARD1 [SIGNOR; PMID 34199813]
- UBA52+UBE2S complex activates BARD1 [SIGNOR; PMID 34199813]
- UBA52+UBE2T complex activates BARD1 [SIGNOR; PMID 34199813]
- UBA52+UBE2U complex activates BARD1 [SIGNOR; PMID 34199813]
- UBA52+UBE2V1 complex activates BARD1 [SIGNOR; PMID 34199813]
- UBA52+UBE2V2 complex activates BARD1 [SIGNOR; PMID 34199813]
- UBA52+UBE2W complex activates BARD1 [SIGNOR; PMID 34199813]
- UBA52+UBE2Z complex activates BARD1 [SIGNOR; PMID 34199813]
- UBB+UBE2A complex activates BARD1 [SIGNOR; PMID 34199813]
- UBB+UBE2B complex activates BARD1 [SIGNOR; PMID 34199813]
- UBB+UBE2C complex activates BARD1 [SIGNOR; PMID 34199813]
- UBB+UBE2D1 complex activates BARD1 [SIGNOR; PMID 34199813]
- UBB+UBE2D2 complex activates BARD1 [SIGNOR; PMID 34199813]
- UBB+UBE2D3 complex activates BARD1 [SIGNOR; PMID 34199813]
- UBB+UBE2D4 complex activates BARD1 [SIGNOR; PMID 34199813]
- UBB+UBE2E1 complex activates BARD1 [SIGNOR; PMID 34199813]
- UBB+UBE2E2 complex activates BARD1 [SIGNOR; PMID 34199813]
- UBB+UBE2E3 complex activates BARD1 [SIGNOR; PMID 34199813]
- UBB+UBE2G1 complex activates BARD1 [SIGNOR; PMID 34199813]
- UBB+UBE2G2 complex activates BARD1 [SIGNOR; PMID 34199813]
- UBB+UBE2H complex activates BARD1 [SIGNOR; PMID 34199813]
- UBB+UBE2I complex activates BARD1 [SIGNOR; PMID 34199813]
- UBB+UBE2J1 complex activates BARD1 [SIGNOR; PMID 34199813]
- UBB+UBE2J2 complex activates BARD1 [SIGNOR; PMID 34199813]
- UBB+UBE2K complex activates BARD1 [SIGNOR; PMID 34199813]
- UBB+UBE2L3 complex activates BARD1 [SIGNOR; PMID 34199813]
- UBB+UBE2L5 complex activates BARD1 [SIGNOR; PMID 34199813]
- UBB+UBE2L6 complex activates BARD1 [SIGNOR; PMID 34199813]
- UBB+UBE2M complex activates BARD1 [SIGNOR; PMID 34199813]
- UBB+UBE2N complex activates BARD1 [SIGNOR; PMID 34199813]
- UBB+UBE2NL complex activates BARD1 [SIGNOR; PMID 34199813]
- UBB+UBE2Q1 complex activates BARD1 [SIGNOR; PMID 34199813]
- UBB+UBE2Q2 complex activates BARD1 [SIGNOR; PMID 34199813]
- UBB+UBE2R2 complex activates BARD1 [SIGNOR; PMID 34199813]
- UBB+UBE2S complex activates BARD1 [SIGNOR; PMID 34199813]
- UBB+UBE2T complex activates BARD1 [SIGNOR; PMID 34199813]
- UBB+UBE2U complex activates BARD1 [SIGNOR; PMID 34199813]
- UBB+UBE2V1 complex activates BARD1 [SIGNOR; PMID 34199813]
- UBB+UBE2V2 complex activates BARD1 [SIGNOR; PMID 34199813]
- UBB+UBE2W complex activates BARD1 [SIGNOR; PMID 34199813]
- UBB+UBE2Z complex activates BARD1 [SIGNOR; PMID 34199813]
- UBC+UBE2A complex activates BARD1 [SIGNOR; PMID 34199813]
- UBC+UBE2B complex activates BARD1 [SIGNOR; PMID 34199813]
- UBC+UBE2C complex activates BARD1 [SIGNOR; PMID 34199813]
- UBC+UBE2D1 complex activates BARD1 [SIGNOR; PMID 34199813]
- UBC+UBE2D2 complex activates BARD1 [SIGNOR; PMID 34199813]
- UBC+UBE2D3 complex activates BARD1 [SIGNOR; PMID 34199813]
- UBC+UBE2D4 complex activates BARD1 [SIGNOR; PMID 34199813]
- UBC+UBE2E1 complex activates BARD1 [SIGNOR; PMID 34199813]
- UBC+UBE2E2 complex activates BARD1 [SIGNOR; PMID 34199813]
- UBC+UBE2E3 complex activates BARD1 [SIGNOR; PMID 34199813]
- UBC+UBE2G1 complex activates BARD1 [SIGNOR; PMID 34199813]
- UBC+UBE2G2 complex activates BARD1 [SIGNOR; PMID 34199813]
- UBC+UBE2H complex activates BARD1 [SIGNOR; PMID 34199813]
- UBC+UBE2I complex activates BARD1 [SIGNOR; PMID 34199813]
- UBC+UBE2J1 complex activates BARD1 [SIGNOR; PMID 34199813]
- UBC+UBE2J2 complex activates BARD1 [SIGNOR; PMID 34199813]
- UBC+UBE2K complex activates BARD1 [SIGNOR; PMID 34199813]
- UBC+UBE2L3 complex activates BARD1 [SIGNOR; PMID 34199813]
- UBC+UBE2L5 complex activates BARD1 [SIGNOR; PMID 34199813]
- UBC+UBE2L6 complex activates BARD1 [SIGNOR; PMID 34199813]
- UBC+UBE2M complex activates BARD1 [SIGNOR; PMID 34199813]
- UBC+UBE2N complex activates BARD1 [SIGNOR; PMID 34199813]
- UBC+UBE2NL complex activates BARD1 [SIGNOR; PMID 34199813]
- UBC+UBE2Q1 complex activates BARD1 [SIGNOR; PMID 34199813]
- UBC+UBE2Q2 complex activates BARD1 [SIGNOR; PMID 34199813]
- UBC+UBE2R2 complex activates BARD1 [SIGNOR; PMID 34199813]
- UBC+UBE2S complex activates BARD1 [SIGNOR; PMID 34199813]
- UBC+UBE2T complex activates BARD1 [SIGNOR; PMID 34199813]
- UBC+UBE2U complex activates BARD1 [SIGNOR; PMID 34199813]
- UBC+UBE2V1 complex activates BARD1 [SIGNOR; PMID 34199813]
- UBC+UBE2V2 complex activates BARD1 [SIGNOR; PMID 34199813]
- UBC+UBE2W complex activates BARD1 [SIGNOR; PMID 34199813]
- UBC+UBE2Z complex activates BARD1 [SIGNOR; PMID 34199813]
- Signalling regulators without a cited paper, each activates BARD1: ATR, CCNE1 [Wang]
- BRCA1 (Breast cancer type 1 susceptibility protein) represses transcription of BARD1 [TFactS; PMID 20068145]
- BRIP1 (Fanconi anemia group J protein) regulates transcription of BARD1 [TRRUST; PMID 20451671]
- E2F4 (Transcription factor E2F4) induces transcription of BARD1 [DoRothEA-A, HTRIdb, PAZAR, RegNetwork, TRED, DoRothEA confidence A; PMID 17531812]
- ESR1 (Estrogen receptor) induces transcription of BARD1 [HTRI, HTRIdb, DoRothEA confidence D; PMID 17275994]
- hsa-miR-182-5p targets the mRNA of BARD1 [miRTarBase; PMID 23249749]
- hsa-miR-4796-5p targets the mRNA of BARD1 [miRTarBase; PMID 37460775]
- Small molecules without a cited paper, each acts on BARD1: 23725625 [CancerDrugsDB]
- Phosphorylation at Ser148 by CDK1 [HPRD, PhosphoSite, phosphoELM]; CDK2 [HPRD, PhosphoSite, phosphoELM]
- Phosphorylation at Ser251 by CDK1 [HPRD, PhosphoSite]; CDK2 [HPRD, PhosphoSite]
- Phosphorylation at Ser288 by CDK1 [PhosphoSite]; CDK2 [PhosphoSite]
- Phosphorylation at Thr299 by CDK1 [HPRD, PhosphoSite]; CDK2 [HPRD, PhosphoSite]
- Binding partners, no direction known: BARD1 [DIP, HINT, HPRD, Lit-BM-17; PMID 10026184, 11257228, 11927591, 12438698, 17550235, 18480049, 20351172, 21532592, 21965653, 29180510, 35134491, 16391231]; BCL3 [HPRD, SPIKE; PMID 10362352, 16713569]; BRD7 [HPRD, SPIKE; PMID 15383276, 16713569]; CBX3 [HINT, Lit-BM-17; PMID 25634209, 30874560, 32347575]; CEP126 [Lit-BM-17, SPIKE; PMID 15383276, 17145710]; CHD3 [Lit-BM-17, SPIKE; PMID 15383276, 16713569]; CSTF1 [BioGRID, HINT, HPRD, Lit-BM-17; PMID 18842000, 28634376, 10477523, 11257228, 20379136, 27591253]; CSTF2 [HINT, IntAct; PMID 10477523, 20379136]; ELP1 [HPRD, InnateDB, SPIKE; PMID 15383276, 16713569]; EWSR1 [HPRD, Lit-BM-17, SPIKE; PMID 12183411, 16713569]; FEZ1 [HPRD, SPIKE; PMID 15383276, 16713569]; GIT1 [HPRD, Lit-BM-17, SPIKE; PMID 15383276, 16713569]; GOLGA2 [InnateDB, IntAct; PMID 25416956, 32296183]; H2AC4 [BioGRID, HINT; PMID 34321663, 33589814, 34321665]; HAP1 [HPRD, Lit-BM-17, SPIKE; PMID 15383276, 16713569]; ING5 [HPRD, SPIKE; PMID 15383276, 16713569]; KAT5 [HPRD, SPIKE; PMID 15383276, 16713569]; KAT7 [HPRD, Lit-BM-17, SPIKE; PMID 15383276, 16713569]; LDOC1 [HuRI, InnateDB, IntAct; PMID 25416956, 31515488, 32296183]; PIAS4 [HPRD, SPIKE; PMID 15383276, 16713569]; POU2F1 [HPRD, SPIKE; PMID 11777930, 16713569]; PTN [HPRD, SPIKE; PMID 15383276, 16713569]; RAD51 [HINT, InnateDB; PMID 28976962, 32347575, 14636569]; RBBP8 [BioGRID, HPRD, Wang; PMID 21335604, 10764811]; SETDB1 [HPRD, SPIKE; PMID 15383276, 16713569]; TCERG1 [HPRD, Lit-BM-17, SPIKE; PMID 15383276, 16713569]; TRAF1 [HuRI, InnateDB; PMID 25416956]; ZHX1 [HPRD, SPIKE; PMID 15383276, 16713569]

Intercellular roles and location: intracellular